hlx1 (ZFIN:ZDB-GENE-030131-5304)
GO-CAM causal activity model. Organism: Danio rerio.

Annotated activities:
- hlx1 acts causally upstream of or within sprouting angiogenesis [mutant phenotype: PMID 22921365]